Pathway figure: Regionally Distinct Immune and Metabolic Transcriptional Responses in the Bovine Small Intestine and Draining Lymph Nodes During a Subclinical Mycobacterium avium subsp. paratuberculosis Infection
Paper: Regionally Distinct Immune and Metabolic Transcriptional Responses in the Bovine Small Intestine and Draining Lymph Nodes During a Subclinical Mycobacterium avium subsp. paratuberculosis Infection. Eveline M. Ibeagha-Awemu, et al. Front Immunol. 2021;12:760931. PMC8714790, F3

Caption: KEGG Pathways enriched for differentially expressed genes in ileum (A) and jejunum (B) showing interactions between pathways. Each node represents a pathway and the color of the node represents the level of significance (the deeper the color of a node, the higher the level of significance). The size of the node represents the number of mapped genes (the bigger the node, the higher the number of mapped genes). Straight lines connects pathways.
